MNXR99991: Hydrolysis of galactomannan (extracellular)

Reaction: 150 Galactomannan(n=4 repeat units mannose, alpha-1,4 man) = Galactomannan (n=600 repeat units mannose, alpha-1,4 man) + 149 H2O
Not balanced or not checked.
Compounds:
- Galactomannan(n=4 repeat units mannose, alpha-1,4 man) (MNXM146567; biggM:galman4)
- Galactomannan (n=600 repeat units mannose, alpha-1,4 man) (MNXM147109; biggM:galman600)
- H2O (WATER; mnx:WATER), H2O, charge 0, SMILES [H]O[H]

The same reaction in each source database:
- BiGG GALMAN600a_e (Hydrolysis of galactomannan (extracellular)): 150 Galactomannan(n=4 repeat units mannose, alpha-1,4 man) = 149 H2O H2O + Galactomannan (n=600 repeat units mannose, alpha-1,4 man)
